# RHOBTB1
Type: protein
Organism: Homo sapiens
Identifier: O94844
Protein name: Rho-related BTB domain-containing protein 1

Targets:
- RHOBTB1 up-regulates the activity of Cullin 3-RBX1-Skp1 (complex) by binding. PMID 30896450
- RHOBTB1 destabilizes PDE5A by binding. PMID 30896450